Gluconeogenesis in Desulfitobacterium hafniense (strain Y51)

Class: Carbohydrate biosynthesis

Member: Glucose-6-phosphate isomerase, gene pgi (DSY2034), UniProt Q24VW9, EC 5.3.1.9
  alpha-D-glucose 6-phosphate = beta-D-fructose 6-phosphate [RHEA:11816]
  Location: Cytoplasm
  Function: Catalyzes the reversible isomerization of glucose-6-phosphate to fructose-6-phosphate.
  Evidence for the pathway: by sequence model
